MNXR186924: reaction in the MetaNetX namespace

Reaction: serotonin (MNXM357) + Flavin (MNXM729101) + H2O (WATER) = Reduced flavin (MNXM728242) + O2 (MNXM735438) + tryptamine (MNXM806)
Not balanced or not checked.
Compounds:
- serotonin (MNXM357; chebi:350546), C10H13N2O, charge 1, SMILES [NH3+]CCC1=CNC2=C1C=C(O)C=C2
- Flavin (MNXM729101; seedM:cpd11630), C12H9N4O2*, charge 0, SMILES [*]N1C2=CC(C)=C(C)C=C2N=C2C(=O)NC(=O)N=C21
- H2O (WATER; mnx:WATER), H2O, charge 0, SMILES [H]O[H]
- Reduced flavin (MNXM728242; seedM:cpd21035), C12H11N4O2*, charge 0, SMILES [*]N1C2=CC(C)=C(C)C=C2NC2C(=O)NC(=O)N=C21
- O2 (MNXM735438; chebi:15379), O2, charge 0, SMILES O=O
- tryptamine (MNXM806; chebi:57887), C10H13N2, charge 1, SMILES [NH3+]CCC1=CNC2=CC=CC=C12

The same reaction in each source database:
- ModelSEED rxn46529: O2 + Tryptamine + Reduced flavin = H2O + H+ + Serotonin + Flavin
